Text mining of the figure suggests these Homo sapiens genes: EGFR, EGF, GRB2, MYC

Caption: The depiction of the MAPK pathway where the binding of EGF to EGFR triggers dimerization and autophosphorylation of EGFR. Grb2 adapter protein together with the SH2 domain binds to the phosphotyrosine residue which facilitates the binding of SOS adapter protein to the SH3 domain of Grb2. The binding of SOS leads to the recruitment of GEFs which convert RAS‐GDP to RAS‐GTP. RAS‐GTP activates RAF (A‐RAF, B‐RAF, and C‐RAF), MEK1/2 and ERK1/2. ERK1/2 dimerizes c‐fos and c‐Jun in the cytoplasm forming activator protein‐1 which enters the nucleus, binds to mRNA, and initiates transcription. AP‐1, activator protein‐1; c‐fos, cellular proto‐oncogene fos; c‐Jun, cellular proto‐oncogene Jun; CREB, cAMP response element binding protein; EGF, epidermal growth factor; EGFR, epidermal growth factor receptor; ERK, extracellular signal regulated kinase; GEF, guanine nucleotide exchange factors; Grb2, growth factor receptor bound protein 2 adapter protein; MAPK, mitogen‐activated protein kinase; MEK, mitogen‐activated protein kinase kinase; MYC, MYC proto‐oncogene; RAF, rapidly accelerated fibrosarcoma; RAS‐GDP, rat sarcoma virus bound to guanosine diphosphate; RAS‐GTP, rat sarcoma virus bound to guanosine triphosphate; RSK, ribosomal S6 kinase; S6, ribosomal protein S6; SH2, Src homology domain 2; SH3, Src homology domain 3; Sos, son of sevenless; SOS‐1, son of sevenless homolog 1
Paper: The Potential of Phytochemicals to Overcome Multidrug Resistance in Metastatic Melanoma. Jacqueline Maphutha, et al. Chem Biodivers. 2025 Nov 21;23(1). PMC12761366, F2
Pathway figure: Depiction of the MAPK pathway where the binding of EGF to EGFR triggers dimerization and autophosphorylation of EGFR
